Pathway figure: Reciprocity in ROS and autophagic signaling
Paper: Reciprocity in ROS and autophagic signaling. Daric J. Wible, et al. Curr Opin Toxicol. 2018 Feb;7:28-36. PMC5810588, F1
Automatic matches of the figure's words to Homo sapiens gene names (unchecked): TXNIP, ATG7, PTEN, ATG3, ATG12, ATG16L1, ATG10, ATG5, ULK1, OPTN, PI3, CAMKK2, HMGB1, ATM, TFEB, PIK3C3

Caption: The ULK1 complex integrates upstream mTORC1 and AMPK signaling pathways and ultimately activates the PIK3C3 complex to initiate phagophore formation (see text for details). (A) ROS reportedly activate and suppress PI3K/Akt/mTORC1 signaling through multiple poorly defined mechanisms. (B) ROS activate ATM, which activates an LKB1-AMPK pathway that inhibits the mTORC1 complex and induces autophagy. ROS may also directly oxidize and activate AMPK. (C) Anti-apoptotic Bcl-2 family members suppress autophagy by binding Beclin 1 and inhibiting PIK3C3 complex activity. Oxidation of HMGB1 and ASK1 results in disruption of the Bcl-2-Beclin 1 interaction through direct displacement or phosphorylation of key residues within the Bcl-2. (D) ROS activate Ca2+ channels, triggering Ca2+ influx that leads to translocation of TFEB and the expression of ATG and lysosomal genes. Ca2+ may also activate CAMKK2 and CAMK2, and in turn, positively or negatively regulate PIK3C3 complex activity. (E) Following the activation of the ULK1 and PIK3C3 complexes, LC3/GABARAP proteins are cleaved by ATG4 and conjugated to PE on the phagophore, resulting in its elongation and closure to form a mature autophagosome. ATG4 then deconjugates LC3/GABARAP proteins from the outer autophagosomal membrane for recycling (see text for details). Stress reportedly triggers formation of a TXNIP-REDD1 complex, which induces ROS that oxidize and inhibit ATG4 activity, thereby activating autophagy presumably by suppressing the deconjugation of LC3/GABARAP proteins during phagophore elongation and autophagosome maturation.
